UMP biosynthesis via salvage pathway in Salmonella typhi

Class: Pyrimidine metabolism

Sub-pathway: UMP from uridine
Step 1 of 1: Uridine kinase, gene udk (STY2335), UniProt P67409, EC 2.7.1.48
  uridine + ATP = UMP + ADP + H(+) [RHEA:16825]
  cytidine + ATP = CMP + ADP + H(+) [RHEA:24674]
  Location: Cytoplasm
  Evidence for the pathway: by sequence model

Sub-pathway: uracil from uridine (phosphorylase route)
Step 1 of 1: Uridine phosphorylase, gene udp (STY3591), UniProt P0A1F7, EC 2.4.2.3
  uridine + phosphate = alpha-D-ribose 1-phosphate + uracil [RHEA:24388]
  Location: Cytoplasm

Sub-pathway: UMP from uracil
Step 1 of 1: Uracil phosphoribosyltransferase, gene upp (STY2739), UniProt P0A2M6, EC 2.4.2.9
  UMP + diphosphate = 5-phospho-alpha-D-ribose 1-diphosphate + uracil [RHEA:13017]
  Cofactors: Mg(2+)
  Regulation: Allosterically activated by GTP.
  Function: Catalyzes the conversion of uracil and 5-phospho-alpha-D-ribose 1-diphosphate (PRPP) to UMP and diphosphate.
  Evidence for the pathway: by sequence model
